protein-glutamine:amine gamma-glutamyltransferase
KEGG reaction R03983

## Equation
Protein glutamine + Alkylamine <=> Protein N5-alkylglutamine + Ammonia

## Compounds
Ammonia (C00014, NH3)
Alkylamine (C01664, NH2R)
Protein glutamine (C02583, C6H9N3O3R2)
Protein N5-alkylglutamine (C03636, C6H8N3O3R3)

## Substrate-product pairs
Alkylamine / Protein N5-alkylglutamine (RC00992)

## Enzymes
protein-glutamine gamma-glutamyltransferase (EC 2.3.2.13)

## Cross-references
RHEA: 43771
